Curated chemical-gene interactions, Comparative Toxicogenomics Database
Organism: Gallus gallus

Interactions in context:
- the compound inhibits the reaction [acephate results in decreased activity of ACHE protein] (PMID 10681099)
- the compound inhibits the reaction [Trichlorfon results in decreased activity of ACHE protein] (PMID 10681099)

Compound: asoxime chloride (MeSH C022870)
